strictosidine synthase (EC 4.3.3.2): catalytic mechanism

Strictosidine synthase is an unusual six-bladed beta-propeller fold protein which catalyses the condensation of two precursor molecules, tryptamine and monoterpenoid secologanin to form strictosidine. This molecule is the generic starting material for the biosynthetic formation of monoterpenoid-derived indole alkaloids, many of which are known to have potent therapeutic characteristics, including anti-cancer properties.
Reference protein: Strictosidine synthase 1, STR1 (P68175) of Rauvolfia serpentina (Serpentine wood) (Ophioxylon serpentinum)
Reaction: tryptaminium (CHEBI:57887) + (-)-secologanin (CHEBI:18002) => water (CHEBI:15377) + 3alpha(S)-strictosidinium(1+) (CHEBI:58193)

Catalytic residues:
- Glu309 (Glu309 in PDB 2fp8 chain A, CATH 2.120.10.30): activator, hydrogen bond acceptor, hydrogen bond donor, increase nucleophilicity, proton acceptor, proton donor

Mechanism proposal 1 (rating 3 of 3): The enzyme catalyses the biological equivalent of the Pictet-Spengler reaction, a reaction used to form synthetic equivalents of indole alkaloids of pharmaceutical interest.
Step 1. Glu309 deprotonates the primary amine of tryptamine, initiating nucleophilic attack at the aldehyde group of secologanin.
Step 2. An internal proton rearrangement occurs.
Step 3. The secondary amine eliminates water, forming a Schiff base intermediate.
Step 4. The indole double bond attacks the imine, forming a carbon-carbon bond and a carbocation stabilised through conjugation.
Step 5. The Glu309 abstracts the proton alpha to the carbocation, forming a double bond.
Step 6. The secondary amide deprotonates Glu309, regenerating the active site. The active site is burried, preventing access of solvent molecules to the intermediates formed during the reaction. Therefore, the product is shown here as deprotonating the general base, to allow for further catalysis, rather than proton abstraction by a solvent molecule [PMID:18280746].
Chemical components: bimolecular nucleophilic addition, intramolecular nucleophilic addition, inferred reaction step, overall product formed, native state of enzyme regenerated, overall reactant used, schiff base formed, intermediate formation, proton transfer, intramolecular elimination
References: The Structure of Rauvolfia serpentina Strictosidine Synthase Is a Novel Six-Bladed -Propeller Fold in Plant Proteins (PMID:16531499); 3D-Structure and function of strictosidine synthase – the key enzyme of monoterpenoid indole alkaloid biosynthesis (PMID:18280746); Chiral Thioureas Promote Enantioselective Pictet-Spengler Cyclization by Stabilizing Every Intermediate and Transition State in the Carboxylic Acid-Catalyzed Reaction. (PMID:28787140)
